Organism: Escherichia coli K-12 MG1655
Location: Cell inner membrane; Multi-pass membrane protein
General function: Involved in ATP binding

## Gene Ontology
Component: cell part; membrane
Function: active transmembrane transporter activity; adenyl nucleotide binding; adenyl ribonucleotide binding; ATP binding; ATPase activity, coupled to transmembrane movement of substances; binding; nucleoside binding; P-P-bond-hydrolysis-driven transmembrane transporter activity; primary active transmembrane transporter activity; purine nucleoside binding; transmembrane transporter activity; transporter activity
Process: establishment of localization; transport

## References
PMID 9278503, PMID 15919996, PMID 16738553, PMID 8905232

Protein: Inner membrane transport permease ybhS (ybhS, b0793, UniProt P0AFQ2)